cannabinoid biosynthesis (MetaCyc pathway; reactions matched in BKMS-react)

1. geranyl diphosphate + 2,4-dihydroxy-6-pentylbenzoate = diphosphate + cannabigerolate
   enzyme: geranyl-pyrophosphate-olivetolic acid geranyltransferase (EC 2.5.1.102)
   note: natural substrates
   ids: MetaCyc RXN-7853; BRENDA BR50302
2. ATP + a medium-chain fatty acid + CoA = AMP + diphosphate + a medium-chain acyl-CoA
   enzyme: acetate-CoA ligase (EC 6.2.1.1) [Homo sapiens ACSS1, ACSS2, ACSS3, DIP2A; Mus musculus Acss1, Acss2, Acss3, Dip2a; Saccharomyces cerevisiae S288C ACS1, ACS2; Escherichia coli K-12 acs; Arabidopsis thaliana ACS, AAE7; Bacillus subtilis subsp. subtilis str. 168 acsA]; 4-coumarate-CoA ligase (EC 6.2.1.12) [Arabidopsis thaliana 4CL1, 4CL2, 4CL3, 4CL4, 4CLL1, 4CLL2, 4CLL3, 4CLL6, 4CLL8]; medium-chain acyl-CoA ligase (EC 6.2.1.2) [Homo sapiens ACSM2A, ACSM2B, ACSF2, ACSL3, ACSL6, ACSM1, ACSM3, ACSM4, ACSM5, ACSM6; Mus musculus Acsf2, Acsl3, Acsl6, Acsm1, Acsm2, Acsm3, Acsm4, Acsm5; Arabidopsis thaliana AAE11, AAE7]; long-chain-fatty-acid-CoA ligase (EC 6.2.1.3) [Homo sapiens ACSBG1, ACSBG2, ACSL1, ACSL3, ACSL4, ACSL5, ACSL6, SLC27A1, SLC27A2, SLC27A3, SLC27A4, SLC27A5; Mus musculus Acsbg1, Acsbg2, Acsl1, Acsl3, Acsl4, Acsl5, Acsl6, Slc27a1, Slc27a2, Slc27a3, Slc27a4, Slc27a5; Saccharomyces cerevisiae S288C FAA1, FAA2, FAA3, FAA4; Escherichia coli K-12 fadD; Arabidopsis thaliana LACS1, LACS2, LACS3, LACS4, LACS5, LACS6, LACS7, LACS8, LACS9; Bacillus subtilis subsp. subtilis str. 168 lcfA, lcfB]; 3-(methylthio)propionyl-CoA ligase (EC 6.2.1.44)
   note: general reaction; natural substrates
   ids: KEGG R00389; MetaCyc RXN-14172; SABIO-RK 8094; BRENDA BR71
3. Cannabidiolic acid <=> Cannabidiol + CO2
   enzyme:  (EC SPONTANEOUS)
   note: This non-enzymatic conversion is heat-induced.; natural substrates
   ids: MetaCyc RXN-7858
4. hexanoyl-CoA + malonyl-CoA + H+ = 3,5-dioxodecanoyl-CoA + coenzyme A + CO2
   enzyme: no enzyme assigned
   note: natural substrates
   ids: MetaCyc RXN-13662
5. 3,5-dioxodecanoyl-CoA + malonyl-CoA + H+ = 3,5,7-trioxododecanoyl-CoA + coenzyme A + CO2
   enzyme: no enzyme assigned
   note: natural substrates
   ids: MetaCyc RXN-13663
6. Delta9-tetrahydrocannabinolate + dioxygen = cannabinolate + H2O
   enzyme: no enzyme assigned
   note: natural substrates
   ids: MetaCyc RXN-23070
7. cannabigerolate + oxidized electron carrier = cannabichromenate + reduced two electron carrier
   enzyme:  (EC 1.21.99)
   note: natural substrates, generic
   ids: MetaCyc RXN-7856
8. cannabigerolate + O2 = DELTA9-tetrahydrocannabinolate + H2O2
   enzyme: tetrahydrocannabinolic acid synthase (EC 1.21.3.7)
   note: natural substrates
   ids: MetaCyc RXN-7854; BRENDA BR50269
9. cannabigerolate + O2 = cannabidiolate + H2O2
   enzyme: reticuline oxidase (EC 1.21.3.3); cannabidiolic acid synthase (EC 1.21.3.8)
   note: natural substrates
   ids: MetaCyc RXN-7855; BRENDA BR50270,BS443261
10. 3,5,7-trioxododecanoyl-CoA = CoA + 2,4-dihydroxy-6-pentylbenzoate
   enzyme: olivetolic acid cyclase (EC 4.4.1.26)
   note: natural substrates
   ids: MetaCyc RXN-13612; BRENDA BR50339
11. cannabinolate + H+ = cannabinol + CO2
   enzyme: no enzyme assigned
   note: natural substrates
   ids: MetaCyc RXN-23071
12. H+ + cannabichromenate = cannabichromene + CO2
   enzyme:  (EC SPONTANEOUS)
   note: This non-enzymatic conversion is heat-induced.; natural substrates
   ids: MetaCyc RXN-7859
13. Delta9-Tetrahydrocannabinolate <=> Dronabinol + CO2
   enzyme:  (EC SPONTANEOUS)
   note: This non-enzymatic conversion is heat-induced.; natural substrates
   ids: MetaCyc RXN-7857
Gene names in square brackets are Swiss-Prot proteins with that EC number.